Organism: Neisseria meningitidis serogroup B (strain ATCC BAA-335 / MC58)

Member: Phosphatidylglycerol--prolipoprotein diacylglyceryl transferase, gene lgt (NMB1072), UniProt Q9JZF9, EC 2.5.1.145
  L-cysteinyl-[prolipoprotein] + a 1,2-diacyl-sn-glycero-3-phospho-(1'-sn-glycerol) = an S-1,2-diacyl-sn-glyceryl-L-cysteinyl-[prolipoprotein] + sn-glycerol 1-phosphate + H(+) [RHEA:56712]
  Location: Cell inner membrane; Multi-pass membrane protein
  Evidence for the pathway: by sequence model

Pathway: lipoprotein biosynthesis (diacylglyceryl transfer) (protein modification) in Neisseria meningitidis serogroup B (strain ATCC BAA-335 / MC58).
